Reaction: ATP + Coenzyme A + 3-Hydroxybenzoate <-> Diphosphate + AMP + 3-Hydroxybenzoyl-CoA (SABIO-RK)
KEGG Reaction: R09589
MetaNetX Reaction: MNXR113005
Rhea Reaction: 25070 25071 25072 25073
MetaCyc Reaction: RXN-7488

Thauera aromatica: 3-hydroxybenzoate---CoA ligase (EC 6.2.1.37).
  - 3-Hydroxybenzoate + ATP + Coenzyme A => Diphosphate + 3-Hydroxybenzoyl-CoA + AMP; 30 °C; concentration(ATP) 0.004 M, Vmax 6.833e-05 mol s^-1 g^-1, concentration(3-Hydroxybenzoate) 1.5e-05 to 0.001 M, Km(3-Hydroxybenzoate) 6e-05 ± 5e-06 M, concentration(Coenzyme A) 0.002 M
Also curated for: Thauera aromatica EC 6.2.1.37 3-hydroxybenzoate---CoA ligase (PMID 11208796).